Curated chemical-gene interactions, Comparative Toxicogenomics Database
Organism: Oryctolagus cuniculus

The compound affects the expression of mRNA:
- CXCL8, FASLG, ICAM1, IL10, NOS2, SELP, TNF (PMID 16912651)

The compound affects the expression of protein:
- AIFM1, BCL2, CASP3, HMOX1, PARP1, PTGS2 (PMID 16912651)

The compound affects the activity of protein:
- CASP3, MPO, TNNI3 (PMID 16912651)

The compound results in decreased expression of protein:
- CYP4F2 (PMID 15964316)

The compound results in decreased activity of protein:
- PLD1 (PMID 15964316)

Interactions in context:
- the compound inhibits the reaction [Norepinephrine results in increased activity of PLD1 protein] (PMID 15964316)
- the compound affects the localization of and results in increased activity of PPARA protein (PMID 16912651)
- the compound affects the localization of and results in increased activity of PPARG protein (PMID 16912651)

Compound: pirinixic acid (MeSH C006253)
